Ligand: seclidemstat
Type: synthetic organic

Targets:
1. lysine demethylase 1A [KDM1A] (inhibitor, inhibition; pIC50 7.9; human; PMID 32649682)
2. lysine demethylase 1A [KDM1A] (inhibitor, inhibition; pKi 7.5; human; PMID 36537915)